Organism: Bos taurus
Type: enzyme
EC: 3.1.3.48, 3.1.3.2
General function: Signal transduction mechanisms
Specific function: Acts on tyrosine phosphorylated proteins, low-MW aryl phosphates and natural and synthetic acyl phosphates.

## Reactions
Flavin Mononucleotide + Water => Riboflavin + Hydrogen phosphate

## Associated metabolites
L-Tyrosine

## Pathways
Riboflavin Metabolism (SMP0087211)

Protein: Low molecular weight phosphotyrosine protein phosphatase (gene ACP1, UniProt P11064, BMDBP01236)